# Globoside FucGalGb3Cer

SwissLipids class SLM:000758309.
Synonyms: alpha-L-Fuc-(1->2)-alpha-D-Gal-(1->3)-alpha-D-Gal-(1->4)-beta-D-Gal-(1->4)-beta-D-Glc-(1<->1')-Cer
Parent class: Globoside
Formula: C34H57NO27R2
SMILES: [C@@H]1([C@@H]([C@H]([C@@H]([C@H](O1)CO)O[C@H]2[C@@H]([C@H]([C@H]([C@H](O2)CO)O[C@@H]3[C@@H]([C@H]([C@H]([C@H](O3)CO)O)O[C@@H]4[C@@H]([C@H]([C@H]([C@H](O4)CO)O)O)O[C@H]5[C@H]([C@@H]([C@@H]([C@@H](O5)C)O)O)O)O)O)O)O)O)OC[C@@H]([C@@H](*)O)NC(=O)*
ChEBI: CHEBI:140830
Subclasses: Globoside FucGalGb3Cer (d18:0); Globoside FucGalGb3Cer (d18:1(4E)); Globoside FucGalGb3Cer (t18:0)